Caption: Action model of the brown planthopper wing polymorphism regulated by the PI3K/Akt/FOXO Signaling pathway. Pathway genes marked by (*) showed marked effects on wing phenotype when perturbed, suggesting a functional role in wing growth in animals. Genes whose actions are marked by (X) had no effect on wing phenotype when perturbed, implying that they were inactive in 4th instar wings of these animals.
Paper: Ecological Trade-offs between Migration and Reproduction Are Mediated by the Nutrition-Sensitive Insulin-Signaling Pathway. Xinda Lin, et al. Int J Biol Sci. 2016;12(5):607-616. PMC4852207, F5
Pathway figure: Action model of the brown planthopper wing polymorphism regulated by the PI3K/Akt/FOXO Signaling pathway
